One subsystem of OptFlux repository model iMA871, a genome-scale metabolic model of an organism that the file does not name: 2 reactions and 3 genes.

- Phosphatidylcholine -> 0.01 Dodecanoate + Lysophosphatidylcholine_C10H22NO7P + 0.077 Tetradecenoate_C14H25O2 + 0.044 Tetradecanoate + 0.012 Eicosanoate + 0.224 Hexadecanoate + 0.039 Hexadecenoate_C16H29O2 + 0.018 Hexadecadienoate_C16H27O2 + 0.068 Octadecanoate + 0.131 Octadecenoate_C18H33O2 + 0.308 Octadecadienoate_C18H31O2 + 0.048 Heptadecanoate_C17H34O2 + 0.021 Octadecatrienoate_C18H29O2 in the cytoplasm. Phospholipase A2/lecithinase a/phosphatidase/phosphatidolipase/phospholipase A (EC 3.1.1.4), encoded by (g52198 or g44084) or g176070.
- Phosphatidylethanolamine -> 0.03 Dodecanoate + Lysophosphatidylethanolamine + 0.011 Tetradecenoate_C14H25O2 + 0.015 Tetradecanoate + 0.002 Eicosanoate + 0.001 Pentadecanoate_C15H29O2 + 0.24 Hexadecanoate + 0.046 Hexadecenoate_C16H29O2 + 0.039 Hexadecadienoate_C16H27O2 + 0.093 Octadecanoate + 0.135 Octadecenoate_C18H33O2 + 0.282 Octadecadienoate_C18H31O2 + 0.041 Heptadecanoate_C17H34O2 + 0.065 Octadecatrienoate_C18H29O2 in the cytoplasm. Phospholipase a2/lecithinase A/phosphatidase/phosphatidolipase/phospholipase a (EC 3.1.1.4), encoded by (g52198 or g44084) or g176070.

Genes: g52198, g44084, g176070

Subsystem: Phospholipid degradation